Left side:
- 26-oxohexacosanoate: CHEBI:76311; formula C26H49O3, charge -1; SMILES O=CCCCCCCCCCCCCCCCCCCCCCCCCC(=O)[O-]
- reduced [NADPH--hemoprotein reductase]: GENERIC:11964; reactive part FMNH2 (CHEBI:57618)
- O2 [dioxygen]: CHEBI:15379; formula O2, charge 0; SMILES O=O
Right side:
- hexacosanedioate [hexacosanedioate(2−)]: CHEBI:76312; formula C26H48O4, charge -2; SMILES O=C([O-])CCCCCCCCCCCCCCCCCCCCCCCCC(=O)[O-]
- oxidized [NADPH--hemoprotein reductase]: GENERIC:11965; reactive part FMN (CHEBI:58210)
- H2O [water]: CHEBI:15377; formula H2O, charge 0; SMILES O
- 2 x H(+) [hydron]: CHEBI:15378; formula H, charge 1; SMILES [H+]
Reaction SMILES (left to right): O=CCCCCCCCCCCCCCCCCCCCCCCCCC(=O)[O-].CC1=C(C)C=C2C(=C1)NC1=C(NC(=O)NC1=O)N2C[C@H](O)[C@H](O)[C@H](O)COP(=O)([O-])[O-].O=O>>O=C([O-])CCCCCCCCCCCCCCCCCCCCCCCCC(=O)[O-].CC1=C(C)C=C2C(=C1)/N=C1/C(=O)[N-]C(=O)N=C1N2C[C@H](O)[C@H](O)[C@H](O)COP(=O)([O-])[O-].[H]O[H].[H+].[H+]
Status: approved, chemically balanced.

Enzymes curated in Swiss-Prot (2 proteins, 1 organisms):
- Homo sapiens (Human): CYP4F2, Cytochrome P450 4F2 (P78329; physiological direction left-to-right; experimental; PMID:16547005, PMID:18182499); CYP4F3, Cytochrome P450 4F3 (Q08477; physiological direction left-to-right; experimental; PMID:16547005, PMID:18182499)

Literature: PMID:18182499

These participants make up RHEA:39047: 26-oxohexacosanoate + reduced [NADPH--hemoprotein reductase] + O2 = hexacosanedioate + oxidized [NADPH--hemoprotein reductase] + H2O + 2 H(+)
Specific form of: an omega-oxo fatty acid + reduced [NADPH--hemoprotein reductase] + O2 = a dicarboxylate + oxidized [NADPH--hemoprotein reductase] + H2O + 2 H(+) (RHEA:40127)
